Automatic matches of the figure's words to Homo sapiens gene names (unchecked): CYP7A1, CYP8B1, HSD3B7, CYP7B1, CYP27A1, BAS
Automatic matches of the figure's words to Mus musculus gene names (unchecked): Cyp7a1, Cyp8b1, Hsd3b7, Cyp7b1, Cyp27a1, Bas

Caption: Schematic diagram of bile acid synthesis pathway and gut-liver circulation. The synthesis of BAs is mainly through classical and alternative pathways. The classical pathway is initiated by CYP7A1, and the alternative pathway is initiated by CYP27A1. CDCA is synthesized by cholesterol through a series of enzymatic reactions. CDCA forms conjugated CDCA by binding with glycine or taurine and are secreted into the intestine through bile duct. About 95% of BAs is transported into portal vein by intestinal epithelial cells and reabsorbed by hepatocytes and the remaining 5% will be excreted with feces. CYP7A1: cholesterol 7α-hydroxylase; HSD3B7: 3β-hydroxysteroid dehydrogenase; CYP8B1: sterol 12α-hydroxylase; CA: cholic acid; CDCA: chenodeoxycholic acid; CYP7B1: oxysterol 7α-hydroxylase; and CYP27A1: sterol 27-hydroxylase.
Paper: Role of Bile Acids and Nuclear Receptors in Acupuncture in Improving Crohn's Disease. Jia-Cheng Shen, et al. Evid Based Complement Alternat Med. 2022;2022:5814048. PMC9122672, F1
Pathway figure: Bile Acids and Nuclear Receptors in Acupuncture in Improving Crohn's Disease
